Pathway figure: Strategies for miR modulation within the miR pathway
Paper: MicroRNAs: pleiotropic players in congenital heart disease and regeneration. Sarah C. Hoelscher, et al. J Thorac Dis. 2017 Mar;9(Suppl 1):S64-S81. PMC5383561, Figure 1

Caption: Strategies for miR modulation within the miR pathway. (A) miR biogenesis. After transcription, the primary miR (pri-miR) is processed by Drosha into a 70 bp long precursor miR (pre-miR) and then transported into the cytoplasm by exportin 5. Cleavage by DICER leads to a double stranded miR/miR* from which one strand will be incorporated into the RISC complex (miRISC). Complementary binding to the corresponding mRNA will further lead to mRNA degradation whereas imperfect binding will lead to translational repression; (B) miR inhibition strategies. Down-regulation of miRs can be achieved by anti-miRs (e.g., AMOs), single stranded RNAs, which can bind to the mature miRNA or through miR-sponges, which contain several miR binding sites leading to a competitive inhibition of miRs; (C) miR mimics. Up-regulation or restoration of a miR can be achieved through virus-based or nanoparticle delivery of double stranded miRs.
